SynGO synapse annotation of Ptprs
Organism: Rattus norvegicus
Type: Gene Ontology causal activity model
Rationale: PTPRS interacts with NGL-3 through their first two FNIII domains. The FN1-2 domain of PTPRS induces postsynaptic PSD-95 clustering. 19/2/2018 Pim - PTPRS is a know presynaptic protein (see ticket #2246). It is shown to mediate cell-cell adhesion with NGL-3 in a cell-adhesion assay (Fig.7A+E). PTPRS expressed in HEKcells is able to cluster postsynaptic NGL-3 (Fig.7C). PTPRS is able to induce postsynaptic differentiation (Fig.8).. Experimental description: EXPERIMENTAL PROCEDURES Hippocampal Neuron Culture, Transfection, and Immunocytochemistry Cultured hippocampal neurons were prepared from embryonic day 18 rat brain. DNA Constructs and Antibodies Full-length ectodomain of Rat NGL-3 (NGL-3-Ecto, XM_218615, aa 41-565), NGL-3-LRR (aa 40-377), and NGL-3-Ig (aa 365-458) were subcloned into pDisplay (Invitrogen). NGL-3-LRR (aa 1-373) and NGL-3-LRR-Q96A were subcloned into pEGFP-N1, in which EGFP was replaced with a human Fc domain. Point mutants of C-terminally EGFP-tagged NGL-3 (Q96A, K126A, D244A, H264A, D277A, K279A, and E282A) were subcloned to pEGFP-N1 (Clontech). The following deletion variants of LAR and LAR-related proteins were also subcloned into pDisplay; full-length ectodomain of human LAR (LAR-Ecto, Y00815, aa 17-1163), LAR-Ig1-3 (aa 35-295), LAR-FN1-8 (aa 309-1078), LAR-FN1-4 (aa 309-700), LAR-FN5-8 (aa 697-1078), LAR-FN1-2 (aa 309-504), LAR-FN3-4 (aa 498-700), LAR-FN1 (aa 309-420), LAR-FN2 (aa 399-520), human PTP-δ-Ecto (NM_002839, aa 21-1174), PTP-δ-FN1-2 (aa 323-518), human PTP-σ-Ecto (NM_130854, aa 30-1167), and PTP-σ-FN1-2 (aa 319-514).
Gene products: Ptprs

Annotated activities:
1. activity of Ptprs [PMID 20139422]
   part of: synaptic membrane adhesion (occurs in hippocampal formation) [PMID 20139422]